# CB5-C, cytochrome B5 isoform C (Arabidopsis thaliana)

Lipid-related gene in the LIPID MAPS Proteome Database (LMP010064). Gene ID 819277. UniProt Q9ZNV4.

Synonyms: ARABIDOPSIS CYTOCHROME B5 ISOFORM C; ATCB5-C; B5 #1; CB5-C; cytochrome B5 isoform C; T3A4.3; T3A4_3
Alternate names: cytochrome B5 isoform C
Summary: member of Cytochromes b5